Lactones
Homo sapiens, Comparative Toxicogenomics Database, MeSH D007783

Lactones results in increased expression of protein:
- ESR1, ESR2 (PMID 14702340)

Lactones results in decreased activity of protein:
- CYP17A1 (PMID 19913079)

Lactones results in increased metabolism of protein:
- CYP17A1 (PMID 19913079)

Interactions in context:
- 2-(2-amino-3-methoxyphenyl)-4H-1-benzopyran-4-one promotes the reaction [Lactones results in decreased activity of CYP17A1 protein] (PMID 19913079)
- Lactones promotes the reaction [HTT protein binds to HTT protein] (PMID 11032734)
- PON1 protein results in increased hydrolysis of Lactones (PMID 12963475)
- PON2 protein results in increased hydrolysis of Lactones analog (PMID 15772423)
